Ligand: LUF5981
Type: synthetic organic

Targets:
- A1 receptor [ADORA1] (antagonist, selective; pKi 9.1; human; PMID 17300165)
- A2A receptor [ADORA2A] (antagonist, selective; pKi 6.7; human; PMID 17300165)
- A2B receptor [ADORA2B] (antagonist, selective; pKi 6.5; human; PMID 14663020)
- A3 receptor [ADORA3] (antagonist, selective; pKi 6.2; human; PMID 17300165)